Reaction: L-asparagine + L-threonine + L-tyrosine = Asparaginyl-Tyrosyl-Threonine + 2 H2O
Mass and charge balanced.
Compounds:
- L-asparagine (MNXM1107821; chebi:58048), C4H8N2O3, charge 0, SMILES NC(=O)C[C@H]([NH3+])C(=O)[O-]
- L-threonine (MNXM142; chebi:57926), C4H9NO3, charge 0, SMILES C[C@@H](O)[C@H]([NH3+])C(=O)[O-]
- L-tyrosine (MNXM76; chebi:58315), C9H11NO3, charge 0, SMILES [NH3+][C@@H](CC1=CC=C(O)C=C1)C(=O)[O-]
- Asparaginyl-Tyrosyl-Threonine (MNXM744645; biggM:asntyrthr), C17H24N4O7, charge 0, SMILES C[C@H](O)[C@@H](NC(=O)[C@H](CC1=CC=C(O)C=C1)NC(=O)[C@H](N)CC(N)=O)C(=O)O
- H2O (WATER; mnx:WATER), H2O, charge 0, SMILES [H]O[H]

The same reaction in each source database:
- BiGG: L-Asparagine + L-Threonine + L-Tyrosine = 2 H2O H2O + Asparaginyl-Tyrosyl-Threonine
- VMH: 2 Water + Asparaginyl-Tyrosyl-Threonine => L-asparagine + L-threonine + L-tyrosine

Names: Metabolism (Formation/Degradation) of AsntyrThr

Source identifiers: BiGG ASNTYRTHRr, VMH ASNTYRTHRr
MetaNetX MNXR154780
